# UDP-L-Ara4O + L-Glutamate <=> UDP-L-Ara4N + 2-Oxoglutarate
KEGG reaction R07659

[Equation]
UDP-L-Ara4O + L-Glutamate <=> UDP-L-Ara4N + 2-Oxoglutarate

[Compounds]
  L-Glutamate (C00025, C5H9NO4)
  2-Oxoglutarate (C00026, C5H6O5)
  UDP-L-Ara4N (C16153, C14H23N3O15P2)
  UDP-L-Ara4O (C16155, C14H20N2O16P2)

[Substrate-product pairs]
  L-Glutamate / 2-Oxoglutarate (RC00006)
  UDP-L-Ara4N / UDP-L-Ara4O (RC01514)

[Pathways]
  Biosynthesis of various nucleotide sugars (map00541)
  Metabolic pathways (map01100)
  Biosynthesis of nucleotide sugars (map01250)

[Modules]
  Und-P-alpha-L-Ara4N biosynthesis, UDP-Glc => UDP-L-Ara4FN => Und-P-alpha-L-Ara4N (M00761)

[Enzymes]
  UDP-4-amino-4-deoxy-L-arabinose aminotransferase (EC 2.6.1.87)

[Orthologs]
  UDP-4-amino-4-deoxy-L-arabinose-oxoglutarate aminotransferase (arnB, pmrH, K07806): E. coli arnB

[Cross-references]
  RHEA: 24713
